A biosynthetic gene cluster
Organism: Alternaria alternata (NCBI taxon 5599)
Biosynthetic class: PKS
Locus: AB516321.1
Annotation: completeness unknown, quality questionable.

Genes, in cluster order
- ACTTS3 (BAJ14522.1): polyketide synthase. predicted role: biosynthetic; domain order PKS_KS(Iterative-KS) - PKS_AT - PKS_DH - cMT - PKS_KR - PKS_PP

References: PMID 20192828

This cluster makes ACT-Toxin II (MIBiG BGC0001254).

Compounds
- ACT-Toxin II: C26H39NO9, 509.2625 Da; SMILES C/C=C(\C)/CC(C)(C(C(C(=O)NC(C(C)C)C(=O)O[C@H](/C=C/C=C\C=C\C(=O)O)[C@@]1(CO1)C)O)O)O; database ids pubchem:101065734